UDP-α-D-galactofuranose biosynthesis

Organisms with evidence: Streptococcus thermophilus, Homo sapiens, Escherichia coli str. K-12 substr. MG1655, Aspergillus fumigatus Af293, Mycobacterium tuberculosis H37Rv, Bacillus subtilis subsp. subtilis str. 168, Arabidopsis thaliana, Aspergillus nidulans, Aspergillus fumigatus
Source: MetaCyc
The source copy stores no step order; order and directions below are inferred from shared metabolites.

Steps:
1. UDP-α-D-glucose <=> UDP-α-D-galactose (EC 5.1.3.2; UDPGLUCEPIM-RXN)
   enzyme: UDP-glucose-4-epimerase [Streptococcus thermophilus], encoded by galE (P21977)
   enzyme: UDP-galactose 4-epimerase [Homo sapiens], encoded by GALE (Q14376); cofactors: NAD+
   enzyme: UDP-glucose 4-epimerase [Escherichia coli], encoded by galE (b0759); cofactors: NAD+; inhibited by UMP (competitive), UDP-α-D-fucopyranose (competitive), 8-anilinonaphthalenesulfonate (competitive), p-(bromoacetamido)phenyl uridyl pyrophosphate (irreversible), P1-uridyl-P2-phenyl diphosphate (competitive), uridine-5'-diphosphate chloroacetol, uridine-5'-diphosphate bromoacetol, P1-uridyl-P2-methyl diphosphate; located in cytosol
   enzyme: UDP-glucose 4-epimerase [Aspergillus fumigatus], encoded by uge5 (Q4WV46)
   enzyme: UDP-galactose 4-epimerase [Mycobacterium tuberculosis], encoded by galE1 (Rv3634c); cofactors: NAD+; located in cytosol, inner membrane (sensu Actinobacteria)
   enzyme: UDP-galactose 4-epimerase [Bacillus subtilis], encoded by galE (BSU38860)
   enzyme: UDP-D-glucose/UDP-D-galactose 4-epimerase [Arabidopsis thaliana], encoded by UGE1 (At1g12780); cofactors: NAD+; inhibited by NADPH, UDP, UDP-α-D-glucuronate, UDP-L-arabinose, NADH, UDP-N-acetyl-α-D-glucosamine, UDP-α-D-xylose
   enzyme: UDP-galactose 4-epimerase, gene not recorded; cofactors: NAD+; inhibited by NADH (competitive)
   enzyme: UDP-glucose 4-epimerase [Emericella nidulans], encoded by ugeA (C8VAU8); located in cytoplasm
2. UDP-α-D-galactose <=> UDP-α-D-galactofuranose (EC 5.4.99.9; GALPMUT-RXN)
   enzyme: UDP-galactopyranose mutase [Escherichia coli], encoded by glf (b2036); cofactors: FAD; inhibited by UDP-[3-F]galactofuranose (irreversible); located in cytosol
   enzyme: UDP-galactopyranose mutase [Aspergillus fumigatus], encoded by ugmA (Q4W1X2); cofactors: FAD, NAD(P)H
   enzyme: UDP-galactopyranose mutase [Mycobacterium tuberculosis], encoded by glf (Rv3809c); cofactors: FAD

Genes (8): galE, GALE, uge5, galE1, UGE1, ugeA, glf, ugmA

Identifier: PWY-7622
Synonyms: UDP-α-D-galactofuranose biosynthesis; UDP-galactofuranose biosynthesis
Pathway class: UDP-sugar Biosynthesis
Sub-pathways: UDP-alpha-D-galactose biosynthesis
Linked pathways: UDP-α-D-glucose -> UDP-alpha-D-glucose biosynthesis
Expected taxonomic range: Nematoda; Chlamydomonas; Pezizomycotina; Trypanosomatidae; Bacteria
Key reactions: UDP-galactopyranose mutase
